Calcium-activated potassium channel subunit beta-3 (gene KCNMB3, UniProt Q9NPA1, HMDBP07755, locus 3q26.3-q27); also called BK channel subunit beta-3, BKbeta3, Calcium-activated potassium channel, subfamily M subunit beta-3, Charybdotoxin receptor subunit beta-3, Hbeta3, K(VCA)beta-3, Maxi K channel subunit beta-3, Slo-beta-3

Organism: Homo sapiens
Location: Membrane; Multi-pass membrane protein
General function: Involved in calcium-activated potassium channel activity
Specific function: Regulatory subunit of the calcium activated potassium KCNMA1 (maxiK) channel. Modulates the calcium sensitivity and gating kinetics of KCNMA1, thereby contributing to KCNMA1 channel diversity. Alters the functional properties of the current expressed by the KCNMA1 channel. Isoform 2, isoform 3 and isoform 4 partially inactivate the current of KCNBMA. Isoform 4 induces a fast and incomplete inactivation of KCNMA1 channel that is detectable only at large depolarizations. In contrast, isoform 1 does not induce detectable inactivation of KCNMA1. Two or more subunits of KCNMB3 are required to block the KCNMA1 tetramer
Domains: CaKB (PF03185)

Associated metabolites
Calcium; Potassium; Miconazole (PMID 8760033, 1376313)

Gene Ontology
Component: cell part; membrane
Function: calcium-activated potassium channel activity; calcium activated cation channel activity; cation channel activity; ion channel activity; ion transmembrane transporter activity; substrate-specific transmembrane transporter activity; transmembrane transporter activity; transporter activity
Process: cation transport; ion transport; transport; monovalent inorganic cation transport; potassium ion transport; establishment of localization

References
PMID 10692449, PMID 10792058, PMID 12136044, PMID 10585773, PMID 10766764, PMID 10828459, PMID 10864947, PMID 11382808, PMID 11382809, PMID 14612589, PMID 12740608